EC 4.1.1.23: orotidine-5'-phosphate decarboxylase (BRENDA) (part 1 of 6)
Reaction: orotidine 5'-phosphate = UMP + CO2
Class: Lyases > Carbon-carbon lyases > Carboxy-lyases
Synonyms: More, Decarboxylase, orotidine 5'-phosphate, OMP decarboxylase, OMP-DC, Orotate monophosphate decarboxylase, Orotate decarboxylase, Orotic decarboxylase, Orotidine-5'-monophosphate decarboxylase, Orotidine phosphate decarboxylase, Orotidine 5'-monophosphate decarboxylase, Orotidine monophosphate decarboxylase, Orotidine 5'-phosphate decarboxylase, Orotidylate decarboxylase, Orotidylic decarboxylase, Orotidylic acid decarboxylase, Orotodylate decarboxylase, ODCase, OMPDCase, OMPdecase, UMP synthase, Uridine 5'-monophosphate synthase, OMPDC, OMPD, PfOMPDC, orotidine-5'-phosphate decarboxylase, PbrURA3, orotidine-5-monophosphate decarboxylase, orotidine 5-monophosphate decarboxylase, orotidine 5-phosphate decarboxylase, PfODCase, PyrF, URA3, ScOMPDC, pm-ura3
BRENDA pathways: pyrimidine metabolism
KEGG pathways: Pyrimidine metabolism
MetaCyc pathways: UMP biosynthesis I; UMP biosynthesis II; UMP biosynthesis III

Protein in Saccharomyces cerevisiae: studied in [Fyfe 1973, Yoshimoto 1978, Brody 1979, Reiter 1984, Levine 1980, Smiley 1991, Acheson 1990, Miller 1998, Shostak 1992, Jones 1992, Bell 1991, BRENDA reference 4190, Miller 2002, Smiley 2003, Cui 1999, Porter 2000, Rishavy 2000, Smiley 1999, Miller 1999, Miller 2001b, Sievers 2005, Callahan 2006, Amyes 2005, Lewis 2007, Callahan 2007]; studied in [Wong 2006, Van Vleet 2008, Amyes 2008, Meza-Avina 2008, Meza-Avina 2010, Amyes 2012, Goryanova 2013a, Goryanova 2013b, Tsang 2012, Jamshidi 2015]; URA3 (P03962) [Miller 2001a, Barnett 2008, Richard 2018, Goryanova 2015, Goldman 2014, Reyes 2017]
Reaction and mechanism in Saccharomyces cerevisiae: orotidine 5'-phosphate = UMP + CO2 (catalytic mechanism with freely reversible binding, a very limited contribution to the overall rate is made by chemical steps preceding decarboxylation) [Smiley 1991]; orotidine 5'-phosphate = UMP + CO2 (nitrogen ylide mechanism) [Acheson 1990]; orotidine 5'-phosphate = UMP + CO2 (mechanism) [Jones 1992, Miller 2002, Cui 1999, Rishavy 2000, Miller 2001b]; orotidine 5'-phosphate = UMP + CO2 (reaction mechanism) [Smiley 2003, Lewis 2007]; orotidine 5'-phosphate = UMP + CO2 (kinetic mechanism) [Porter 2000]; orotidine 5'-phosphate = UMP + CO2 (catalytic mechanism) [Smiley 1999]; orotidine 5'-phosphate = UMP + CO2 (reaction mechanism involving the active site aspartate residue Asp91, electrostatic stress furnishes the majority of the catalytic driving force for OMP decarboxylation, ylide generation is not the rate-limiting step in the ODCase reaction) [Callahan 2007]; orotidine 5'-phosphate = UMP + CO2 (direct decarboxylation mechanism, modeling with 6-carbanion derivatives of uracil analogues, overview) [Wong 2006]; orotidine 5'-phosphate = UMP + CO2 (catalysis by OMPDC is due to stabilization of the decarboxylation transition state by interactions with the protein catalyst leading to a 1023-fold rate acceleration. The falloff in the second-order rate constants for OMPDC-catalyzed decarboxylation observed upon the truncation of the phosphodianion and the ribosyl phosphate from the substrate orotidine 5'-phosphate (OMP), catalytic mechanism, detailed overview. Interaction between the side chains of Ser154 and Gln215 wild-type ScOMPDC is required to hold the amide side chain in a position to interact with the substrate phosphodianion. The dianion binding interactions with Gln215, Tyr217, and Arg235 serve the exclusive function of activating OMPDC for catalysis at the pyrimidine binding site) [Richard 2018]
Natural substrates and products in Saccharomyces cerevisiae: Orotidine 5'-phosphate -> ? (final step in pyrimidine biosynthesis) [Miller 1998]; Orotidine 5'-phosphate -> UMP + CO2 [Miller 2002, Smiley 2003, Porter 2000, Smiley 1999, Miller 2001b, Lewis 2007, Wong 2006, Barnett 2008, Van Vleet 2008, Amyes 2008, Meza-Avina 2008, Richard 2018, Goryanova 2015, Goldman 2014, Reyes 2017]; Orotidine 5'-phosphate -> UMP + CO2 (catalyzes the final step of de novo pyrimidine nucleotide biosynthesis) [Cui 1999]; Orotidine 5'-phosphate -> UMP + CO2 (catalyzes the critical final step in the pyrimidine biosynthetic pathway) [Rishavy 2000]; Orotidine 5'-phosphate -> UMP + CO2 (catalyzes the final step of pyrimidine biosynthesis) [Miller 2001a]; Orotidine 5'-phosphate -> UMP + CO2 (production of UMP, the biosynthetic precursor of pyrimidine nucleotides) [Miller 1999]; Orotidine 5'-phosphate -> UMP + CO2 (the enzyme is the most effective pure protein catalyst known in nature) [Callahan 2007]
Substrates and products in Saccharomyces cerevisiae: Orotidine 5'-phosphate -> UMP + CO2 [Fyfe 1973, Yoshimoto 1978, Brody 1979, Levine 1980, Smiley 1991, Acheson 1990, Miller 1998, Shostak 1992, Jones 1992, Bell 1991, BRENDA reference 4190, Miller 1999, Sievers 2005, Meza-Avina 2010, Amyes 2012, Goryanova 2013b, Tsang 2012]; Orotidine 5'-phosphate -> UMP + CO2 (absolutely specific) [Reiter 1984]; 4-Thioorotidine 5'-phosphate -> 4-Thiouridine 5'-phosphate + CO2 [Shostak 1992]; 5-Azaorotidine 5'-phosphate -> 5-Azauridine 5'-phosphate + CO2 [Shostak 1992]; 5-Fluoroorotidine 5'-phosphate -> 5-Fluorouridine 5'-phosphate + CO2 [Shostak 1992, Smiley 2003, Van Vleet 2008, Goryanova 2013b]; 2-thioorotidine 5'-phosphate is 10000000fold less reactive than orotidine 5'-phosphate as substrate, not: 2-thiouridine 5'-phosphate [Miller 2002]; Orotidine 5'-phosphate => UMP + CO2 (catalytic proficiency, activity does not depend on the formation of a covalent bond to the substrate, catalyzes the reaction through noncovalent binding interactions that involve only the functional groups of its constituent amino acids, catalytic mechanism, mechanism of transition state stabilization, active site structure, role of Lys-93) [Miller 2002]; Orotidine 5'-phosphate -> UMP + CO2 (mechanism) [Smiley 2003, Cui 1999]; Orotidine 5'-phosphate -> UMP + CO2 (enzyme has two functionally independent substrate binding sites) [Porter 2000]; Orotidine 5'-phosphate -> UMP + CO2 (mechanism, carbanion intermediate is stabilized by simple electrostatic interaction with Lys-93, the driving force of reaction is ground state destabilization resulting from charge repulsion between the carboxyl of the substrate and Asp-91) [Rishavy 2000]; 2'-deoxyorotidine 5'-phosphate -> 2'-deoxyuridine 5'-phosphate + CO2 (less effective than orotidine 5-phosphate) [Miller 2001a]; orotic acid -> ? (extremely poor substrate) [Miller 2001a]; Orotidine 5'-phosphate -> UMP + CO2 (enzyme/active site structure, mode of substrate binding) [Miller 2001a]; 4-Thioorotidine 5'-phosphate -> 4-Thiouridine 5'-phosphate + CO2 (nearly equally effective as orotidine 5'-phosphate) [Smiley 1999]; not: 2-thioorotidine 5-phosphate, undetectable activity with CMP-6-carboxylate and weak binding to ODCase [Smiley 1999]; Orotidine 5'-phosphate -> UMP + CO2 (catalytic mechanism involving protonation at O2 and a proposed Zn2+ interaction at O4, role of Lys-93 in catalysis) [Smiley 1999]; 2'-deoxyorotidine 5'-phosphate -> 2'-deoxyuridine 5'-phosphate + CO2 [Miller 2001b, Van Vleet 2008]
Substrates and products in Saccharomyces cerevisiae: Orotidine 5'-phosphate -> UMP + CO2 (the integrity of the network of the charged residues within the active site, Lys-59, Asp-91, Lys-93 and Asp-96, is essential for transition state stabilization, altered substrate is very tightly bound in the transition state, mechanism) [Miller 2001b]; orotidine -> uridine + CO2 (low decarboxylation activity) [Sievers 2005]; Orotidine 5'-phosphate -> UMP + CO2 (act upon its substrate without the intervention of metals or other cofactors and without the formation of covalent bonds between the enzyme and the substrate, substrate binding forces the substrates scissile carboxylate group into the neighborhood of several charged groups at the active site, reaction mechanism, overview) [Lewis 2007]; the yeast enzyme does not exhibit a measurable affinity for a substrate analogue in which the labile carboxylate group is replaced by a cationic substituent, the apo and ligand-bound forms of the enzyme show distinct open and closed forms, the closed form is catalytically competent [Callahan 2007]; Orotidine 5'-phosphate -> UMP + CO2 (the decarboxylase shows an extremely fast rate acceleration, 1017-fold rate enhancement, ODCase associates weakly with the substrate in the ground state, but then tightens its grip as the altered substrate approaches the chemical transition state, yielding a complex with an estimated dissociation constant Ktx of over 10-24 M) [Callahan 2007]; 1-(beta-D-erythrofuranosyl)orotic acid -> 1-(beta-D-erythrofuranosyl)uracil + CO2 (truncated substrate) [Amyes 2012]; in reaction model phosphodianion binding interactions are utilized to stabilize a rare closed enzyme form that exhibits a high catalytic activity for decarboxylation. The thermodynamic barrier to formation of the productive catalytic complex from the inactive enzyme arises largely from the desolvation of the active site accompanying the conformational change and sequestration of the substrate from bulk solvent. The energetically unfavorable conformational change and desolvation of the active site are paid for by the binding energy available from the formation of strong phosphodianion-protein interactions in the desolvated environment present at the EC·S complex. The phosphodianion binding energy is recovered as transition state stabilization via the enhanced electrostatic and hydrogen bonding interactions at the transition state in the desolvated active site [Amyes 2012]; 1-(beta-D-erythrofuranosyl)-5-fluoroorotic acid -> 1-(beta-D-erythrofuranosyl)-5-fluorouracil + CO2 (truncated analog of the natural substrate orotidine 5'-monophosphate with enhanced reactivity towards decarboxylation. The vinyl carbanion-like transition state is stabilized by 3.5 kcal/mol by interactions with the 5-F substituent. Decarboxylation is activated by exogenous phosphite dianion, but the 5-F substituent results in only a 0.8 kcal stabilization of the transition state for the phosphite-activated reaction) [Goryanova 2013a]
Substrates and products in Saccharomyces cerevisiae: 5'-deoxy-5-fluoroorotidine -> ? + CO2 (truncated analog of the natural substrate orotidine 5'-monophosphate with enhanced reactivity towards decarboxylation. The 4'-CH3 and 4'-CH2OH groups of 5'-deoxy-5-fluoroorotidine and orotidine, respectively, result in identical destabilizations of the transition state for the unactivated decarboxylation of 2.9 kcal/mol. By contrast, the 4'-CH3 group of 5'-deoxy-5-fluoroorotidine and the 4'-CH2OH group of orotidine result in very different 4.7 and 8.3 kcal/mol destabilizations of the transition state for the phosphite-activated decarboxylation) [Goryanova 2013a]; 5-Fluoroorotidine 5'-phosphate -> 5-Fluorouridine 5'-phosphate + CO2 (the 5-fluoro substituent results in a 3400fold increase in the first-order rate constant for deuterium exchange) [Tsang 2012]; the total transition-state stabilization for decarboxylation of orotidine 5'-phosphate via the UMP vinyl carbanion intermediate exceeds that for the formation of this carbanion by proton transfer from C-6 of UMP to the enzyme by ca.17 kcal/mol. A large portion of the total transition-state stabilization for the decarboxylation of orotidine 5'-monophosphate can be accounted for by stabilization of the enzyme-bound vinyl carbanion intermediate of the stepwise reaction [Tsang 2012]; 1-(beta-D-erythrofuranosyl)-5-fluoroorotate -> 1-(beta-D-erythrofuranosyl)-5-fluorouracil + CO2 [Richard 2018, Goldman 2014, Reyes 2017]; 1-(beta-D-erythrofuranosyl)-orotate -> 1-(beta-D-erythrofuranosyl)uracil + CO2 [Richard 2018, Goryanova 2015, Goldman 2014, Reyes 2017]; 5-fluoroorotate -> 5-fluorouracil + CO2 [Richard 2018, Reyes 2017]; ScOMPDC also catalyzes decarboxylation of 1-(beta-D-erythrofuranosyl)-5-fluoroorotate (FEO), of 5-fluoroorotate (FO), and of 1-(beta-D-erythrofuranosyl)-orotic acid (EO). Open and the closed forms of enzyme ScOMPDC: phosphodianion gripper loop (with structural heterogeneity between organisms) and pyrimidine umbrella, structure, overview. Reaction mechanism and kinetics with different substrates, transition state analysis [Richard 2018]; 5-fluoroorotidine 5'-phosphate -> 5-fluoro-UMP + CO2 [Goryanova 2015]; two flexible loops close to form the active site cage: Pro202-Val220, on the left-hand side of each structure, interact with the substrate dianion, and Glu152-Thr165, on the right-hand side, interact with the pyrimidine ring. The tyrosyl phenol group stabilizes the closed form of ScOMPDC by hydrogen bonding to the substrate phosphodianion, and that the phenyl group of Y217 and F217 facilitates formation of the transition state for the rate-limiting conformational change [Goryanova 2015]
Substrates and products in Saccharomyces cerevisiae: extraordinary specificity of OMPDC in binding the decarboxylation transition state with a higher affinity compared with the substrate orotidine 5'-phosphate. Substrate specificity and kinetic analysis, structure-function analysis, detailed overview [Reyes 2017]; orotate -> uracil + CO2 [Reyes 2017]; Orotidine 5'-phosphate -> UMP + CO2 (stepwise mechanism via a UMP carbanion intermediate, modeling of the transition state stabilization) [Reyes 2017]
Cofactors in Saccharomyces cerevisiae: no cofactor requirement [Miller 2002, Rishavy 2000, Miller 2001b]; functions without cofactors [Miller 2001a]; no cofactors required [Lewis 2007]
Metals and ions in Saccharomyces cerevisiae: Zinc (zinc, rather than a proton may be largely responsible for neutralizing charge development in the transition state for OMP decarboxylation) [Miller 1998]; Zinc (no zinc detected) [Shostak 1992]; no metal ion requirement [Miller 2002, Rishavy 2000]; no metal cofactor, e.g. Zn2+ or other transition metal ions [Cui 1999]; no metal cofactor [Porter 2000]; functions without metals [Miller 2001a]; Zn2+ (mechanism may include participation of Zn2+, which interacts at O4 with the substrate) [Smiley 1999]; zinc-free fully active recombinant ODCase expressed in Escherichia coli, metals do not directly participate in the decarboxylation mechanism [Miller 1999]; Zn2+ (native ODCase expressed in yeast contains zinc, but not recombinant ODCase expressed in Escherichia coli, zinc is not involved in substrate decarboxylation) [Miller 1999]; no metal cofactor requirement [Miller 2001b]; no metals required [Lewis 2007]
Activators (+) in Saccharomyces cerevisiae: phosphite dianion activates [Amyes 2005]; HPO32- (decarboxylation of substrate analog 5'-deoxy-5-fluoroorotidine is activated. Decarboxylation of truncated substrate analog 1-(beta-D-erythrofuranosyl)-5-fluoroorotic acid is activated by exogenous phosphite dianion, but the 5-F substituent results in only a 0.8 kcal stabilization of the transition state for the phosphite-activated reaction) [Goryanova 2013a]; enzyme ScOMPDC-catalyzed decarboxylation of 5-fluoroorotate is stabilized by 5.2, 7.2, and 9.0 kcal/mol, respectively, by 1.0 M phosphite dianion, D-glycerol 3-phosphate and D-erythritol 4-phosphate, so that binding interactions between both the substrate phosphodianion and the ribosyl hydroxyls are utilized to activate ScOMPDC for catalysis [Richard 2018]; phosphite dianion (strong phosphite dianion activation of ScOMPDC-catalyzed decarboxylation of of 1-(beta-D-erythrofuranosyl)-5-fluoroorotate (FEO), of 5-fluoroorotate (FO) and of 1-(beta-D-erythrofuranosyl)-orotic acid. Utilization of intrinsic dianion energy) [Richard 2018]; D-erythritol 4-phosphate (activates the decarboxylation of 5-fluoroorotate. This activation is due to the utilization of binding energy from interactions between OMPDC and activator) [Reyes 2017]; D-glycerol 3-phosphate (activates the decarboxylation of 5-fluoroorotate.) [Reyes 2017]; phosphite dianion (the activation with substrate 1-(beta-D-erythrofuranosyl)-orotate is due to the utilization of binding energy from interactions between OMPDC and activator to drive a complex conformational change from inactive open OMPDC (EO) to the active closed caged complex (EC), where EC is stabilized relative to EO by interactions between dianions and the side chains of Q215, Y217, and R235) [Reyes 2017]
Inhibitors (-) in Saccharomyces cerevisiae: 1-Ribosyloxipurinol 5'-phosphate (most effective oxipurinol nucleotide inhibitor) [Fyfe 1973]; 3-Xanthosine 5'-phosphate [Fyfe 1973]; 7-Ribosyloxipurinol 5'-phosphate [Fyfe 1973]; oxipurinol nucleotides (potent, competitive, bimodal. The inhibition of the enzyme by oxipurinol nucleotides is primarily responsible for the increased urinary excretion of orotic acid and orotidine in patients treated with allopurinol) [Fyfe 1973]; 5,5'-dithiobis(2-nitrobenzoate) [Yoshimoto 1978]; Hg2+ [Yoshimoto 1978]; PCMB [Yoshimoto 1978]; 5-(2-(N-(2-Acetamidoethyl)carbamyl)ethyl)-6-azauridine 5'phosphate (maximal inhibition at pH 8.3) [Brody 1979]; 5-(2-(N-(2-Aminoethyl)carbamyl)ethyl)-6-azauridine 5'-phosphate [Brody 1979]; 6-azauridine 5'-phosphate [Brody 1979, Levine 1980, Shostak 1992, Bell 1991, Miller 2001b]; phosphate (weak) [Brody 1979]; 1-(5'-phospho-beta-D-ribofuranosyl)barbituric acid (reversible) [Levine 1980]; UMP (competitive) [Levine 1980]; 1-Ribosyloxipurinol 5'-phosphate [Acheson 1990]; 5-Bromoorotidylate [Shostak 1992]; 5-Chloroorotidylate [Shostak 1992]; 1-(5'-phospho-beta-D-ribofuranosyl)barbituric acid [Bell 1991]; 5,6-dihydroorotidine 5'-phosphate [Miller 2002]; 5-phosphoribofuranosylallopurinol [Miller 2002]; 6-azauridine 5'-phosphate (competitive inhibitor) [Miller 2002, Porter 2000]; 6-carboxyamidouridine 5'-phosphate [Miller 2002]; 6-hydroxyuridine 5'-phosphate (potent competitive inhibitor) [Miller 2002]; 6-thiocarboxamidouridine 5'-phosphate [Miller 2002, Porter 2000]; not inhibited by 2-thioorotidine 5'-phosphate [Miller 2002]; Orotate [Miller 2002]; phosphate [Miller 2002]; ribose 5-phosphate (competitive inhibitor) [Miller 2002]; UMP [Miller 2002, Miller 2001b]; not inhibited by zinc-chelating agents, e.g. EDTA [Cui 1999]; 1-(5'-phospho-beta-D-ribofuranosyl)barbituric acid (high affinity inhibitor) [Porter 2000]; 8-azaxanthosine 5'-phosphate [Porter 2000]; allopurinol beta-D-riboside 5'-phosphate [Porter 2000]; oxypurinol 5'-phosphate [Porter 2000]; ribose 5-phosphate [Porter 2000]; thiopurinol 5'-phosphate [Porter 2000]; UMP (ineffective inhibitor) [Porter 2000]; xanthosine 5'-phosphate [Porter 2000, Miller 2001b]; 2'-deoxyuridine 5'-phosphate (competitive inhibition, at higher concentrations) [Miller 2001a]; 6-azauridine 5'-phosphate (competitive inhibition) [Miller 2001a]; 6-hydroxyuridine 5'-phosphate (mode of binding) [Miller 2001a]; D-ribose 5-phosphate [Miller 2001a]; poly(ADP-D-ribose)n-1 [Miller 2001a]
Inhibitors (-) in Saccharomyces cerevisiae: ribose (weak) [Miller 2001a]; UMP (competitive inhibition) [Miller 2001a, Smiley 1999]; xanthosine 5'-phosphate (competitive inhibition) [Miller 2001a]; 2- thiouridine 5'-phosphate (mixed inhibition) [Smiley 1999]; 4-thiouridine 5'-phosphate (competitive inhibition, stronger inhibitor than UMP) [Smiley 1999]; 6-thiocarboxamidouridine 5'-phosphate (competitive, very strong, reversible inhibition) [Miller 1999]; not inhibited by 6-carboxamidouridine 5-phosphate, recombinant ODCase expressed in Escherichia coli is not inhibited by 1,3-dimercaptopropanol and EDTA [Miller 1999]; 6-hydroxyuridine 5'-phosphate [Miller 2001b]; 6-hydroxy UMP (inhibits activity with orotidine and orotidine 5'-phosphate, mutant enzyme C155S) [Sievers 2005]; Barbituric acid (mutant enzyme C155S) [Sievers 2005]; Orotidine (mutant enzyme C155S) [Sievers 2005]; phosphate (competitive, mutant enzyme C155S) [Sievers 2005]; 6-cyanouridine 5'-phosphate (competitive) [Callahan 2006]; 5,6-dihydro-6-sulfonyl-OMP (inhibitor with high affinity for the enzyme) [Lewis 2007]; 5,6-dihydro-6-sulfonyl-UMP (inhibitor with high affinity for the enzyme) [Lewis 2007]; 6-hydroxyUMP (a transition state analogue inhibitor, binding structure in complex with the enzyme, overview) [Callahan 2007]; 6-aminouridine 5'-monophosphate [Meza-Avina 2008]; 6-azauridine 5'-monophosphate [Meza-Avina 2008]; 6-cyanouridine 5'-monophosphate [Meza-Avina 2008]; 6-iodouridine 5'-monophosphate [Meza-Avina 2008]; 6-thiocarboxamidouridine 5'-monophosphate [Meza-Avina 2008]; barbituric acid ribonucleoside 5'-monophosphate [Meza-Avina 2008]; pyrazofurin 5'-monophosphate [Meza-Avina 2008]; xanthosine 5'-monophosphate [Meza-Avina 2008]; 5-cyano-UMP (poor inhibition) [Meza-Avina 2010]; barbiturate ribonucleoside 5'-monophosphate (very potent inhibitor) [Meza-Avina 2010]; nifedipine (competitive inhibition) [Meza-Avina 2010]; nimodipine (competitive inhibition) [Meza-Avina 2010]; pyrazofurin (also known as pyrazomycin, potent inhibitor) [Meza-Avina 2010]; pyrazofurin-5'-monophosphate (slow tight binding inhibitor) [Meza-Avina 2010]; 6-hydroxyuridine 5'-monophosphate (strong binding of 6-hydroxyuridine 5'-monophosphate (BMP) to OMPDC induces a protein conformational change. This includes closure of the phosphodianion gripper loop (Pro202-Val220) and pyrimidine umbrella (Glu152-Thr165) over the inhibitor, which locks BMP in a protein cage. Interactions of the ligand phosphodianion with the amide side chain of Gln215, the phenol side chain of Tyr217, the guanidine side chain of Arg235, which sits on the protein surface adjacent to the gripper loop and functions cooperatively with the loop side chains in activating OMPDC for catalysis, and with backbone amides from Gly234 and Arg235) [Goldman 2014]
Ki in Saccharomyces cerevisiae: 0.0000000088 mM for 6-hydroxyuridine 5'-phosphate [Miller 2002]; 0.000064 mM for 6-azauridine 5'-phosphate [Miller 2002]; 0.08 mM for ribose 5-phosphate [Miller 2002]; 0.2 mM for UMP [Miller 2002]; 0.000052 mM for oxypurinol 5'-phosphate [Porter 2000]; 0.000093 mM for 6-azauridine 5'-phosphate [Porter 2000]; 0.00012 mM for 8-azaxanthosine 5'-phosphate [Porter 2000]; 0.0025 mM for thiopurinol 5'-phosphate [Porter 2000]; 0.004 mM for allopurinol beta-D-riboside 5'-phosphate [Porter 2000]; 0.024 mM for xanthosine 5'-phosphate [Porter 2000]; 0.2-0.4 mM for UMP [Porter 2000]; 0.5 mM for ribose 5-phosphate [Porter 2000]; 0.000064 mM for 6-azauridine 5'-phosphate (pH 7.4, 25°C, wild-type enzyme) [Miller 2001a]; 0.00041 mM for xanthosine 5'-phosphate (pH 7.4, 25°C, wild-type enzyme) [Miller 2001a]; 0.0077 mM for 6-azauridine 5'-phosphate (pH 7.4, 25°C, D37A mutant) [Miller 2001a]; 0.0094 mM for 6-azauridine 5'-phosphate (pH 7.4, 25°C, T100A mutant) [Miller 2001a]; 0.012 mM for xanthosine 5'-phosphate (pH 7.4, 25°C, T100A mutant) [Miller 2001a]; 0.039 mM for xanthosine 5'-phosphate (pH 7.4, 25°C, D37A mutant) [Miller 2001a]; 0.081 mM for D-ribose 5-phosphate (pH 7.4, 25°C) [Miller 2001a]; 0.2 mM for UMP (pH 7.4, 25°C, wild-type enzyme) [Miller 2001a]; 0.21 mM for UMP (pH 7.4, 25°C, D37A mutant) [Miller 2001a]; 0.26 mM for 2'-deoxyuridine 5'-phosphate (pH 7.4, 25°C) [Miller 2001a]; 0.37 mM for UMP (pH 7.4, 25°C, T100A mutant) [Miller 2001a]; 0.7 mM for poly(ADP-D-ribose)n-1 (pH 7.4, 25°C) [Miller 2001a]; 37 mM for ribose (pH 7.4, 25°C) [Miller 2001a]; 0.015 mM for 4-thiouridine 5'-phosphate (pH 7, 25°C) [Smiley 1999]; 0.043 mM for 2-thiouridine 5'-phosphate (pH 7, 25°C) [Smiley 1999]; 0.092 mM for UMP (pH 7, 25°C) [Smiley 1999]; 0.0000035 mM for 6-thiocarboxamidouridine 5'-phosphate (recombinant ODCase expressed in Escherichia coli) [Miller 1999]; 0.000000008 mM for 6-hydroxyuridine 5'-phosphate (wild-type enzyme) [Miller 2001b]; 0.000029 mM for 6-azauridine 5'-phosphate (Q215A mutant) [Miller 2001b]; 0.000036 mM for 6-azauridine 5'-phosphate (wild-type enzyme) [Miller 2001b]; 0.000094 mM for 6-hydroxyuridine 5'-phosphate (K59A mutant) [Miller 2001b]; 0.00041 mM for xanthosine 5'-phosphate (wild-type enzyme) [Miller 2001b]; 0.00046 mM for xanthosine 5'-phosphate (Q215A mutant) [Miller 2001b]; 0.039 mM for 6-azauridine 5'-phosphate (K59A mutant) [Miller 2001b]; 0.17 mM for UMP (Q215A mutant) [Miller 2001b]; 0.2 mM for UMP (wild-type enzyme) [Miller 2001b]
Ki in Saccharomyces cerevisiae: 0.33 mM for UMP (K59A mutant) [Miller 2001b]; 0.73 mM for xanthosine 5'-phosphate (K59A mutant) [Miller 2001b]; 0.7 mM for phosphate (mutant enzyme C155S) [Sievers 2005]; 0.011 mM for 6-cyanouridine 5'-phosphate [Callahan 2006]; inhibition kinetics [Lewis 2007]; 0.0208 mM for 5,6-dihydro-6-sulfonyl-OMP (pH 7.2) [Lewis 2007]; 0.0292 mM for 5,6-dihydro-6-sulfonyl-UMP (pH 7.2) [Lewis 2007]; 0.000000009 mM for barbiturate ribonucleoside 5'-monophosphate (in 50 mM Tris (pH 7.5), 20 mM dithiothreitol, and 40 mM NaCl, at 22°C) [Meza-Avina 2010]; 0.000005 mM for pyrazofurin-5'-monophosphate (in 50 mM Tris (pH 7.5), 20 mM dithiothreitol, and 40 mM NaCl, at 22°C) [Meza-Avina 2010]
KM in Saccharomyces cerevisiae: 0.005 mM for orotidine 5'-phosphate [Yoshimoto 1978, Brody 1979]; 0.0015 mM for orotidine 5'-phosphate [Shostak 1992]; 0.02 mM for 4-Thioorotidine 5'-phosphate [Shostak 1992]; 0.03 mM for 5-Azaorotidine 5'-phosphate [Shostak 1992]; 0.056 mM for 5-Fluoroorotidine 5'-phosphate [Shostak 1992]; 0.0007 mM for orotidine 5'-phosphate (pH 6, 25°C) [Bell 1991]; kinetic properties, catalytic proficiency/efficiency [Miller 2002]; 0.0007 mM for orotidine 5'-phosphate [Miller 2002]; kinetic data and mechanism [Porter 2000]; 0.001-0.002 mM for orotidine 5'-phosphate (Km value is very dependent on the NaCl concentration, NaCl increases the Km value) [Porter 2000]; 0.0007 mM for orotidine 5'-phosphate (pH 7.2, 25°C, wild-type enzyme) [Miller 2001a]; 0.0042 mM for orotidine 5'-phosphate (pH 7.2, 25°C, D37A mutant) [Miller 2001a]; 0.0052 mM for 2'-deoxyorotidine 5'-phosphate (pH 7.2, 25°C, T100A mutant) [Miller 2001a]; 0.0054 mM for 2'-deoxyorotidine 5'-phosphate (pH 7.2, 25°C, wild-type enzyme) [Miller 2001a]; 0.0067 mM for orotidine 5'-phosphate (pH 7.2, 25°C, T100A mutant) [Miller 2001a]; 0.01 mM for 2'-deoxyorotidine 5'-phosphate (pH 7.2, 25°C, D37A mutant) [Miller 2001a]; 0.0007 mM for orotidine 5'-phosphate (pH 7, 25°C) [Smiley 1999]; 0.0006 mM for orotidine 5'-phosphate (22-25°C, pH 7.2, recombinant ODCase expressed in Escherichia coli) [Miller 1999]; 0.0007 mM for orotidine 5'-phosphate (22°C, native ODCase expressed in yeast) [Miller 1999]; 0.0007 mM for orotidine 5'-phosphate (wild-type enzyme) [Miller 2001b]; 0.008 mM for 2'-deoxyorotidine 5'-phosphate (wild-type enzyme) [Miller 2001b]; 0.025 mM for orotidine 5'-phosphate (Q215A mutant) [Miller 2001b]; 0.64 mM for orotidine 5'-phosphate (K59A mutant) [Miller 2001b]; 0.0007 mM for Orotidine (pH 7.2, 23°C, mutant enzyme C155S) [Sievers 2005]; 30 mM for orotidine 5'-phosphate (value is higher than 30 mM, pH 7.2, 23°C, mutant enzyme C155S) [Sievers 2005]; kinetics [Lewis 2007, Wong 2006]; kinetics and thermodynamics [Callahan 2007]; 0.0016 mM for orotidine 5'-monophosphate (wild type enzyme) [Barnett 2008]; 0.05 mM for orotidine 5'-monophosphate (Q215A mutant) [Barnett 2008]; 0.11 mM for orotidine 5'-monophosphate (S154/Q215A mutant) [Barnett 2008]; 0.13 mM for orotidine 5'-monophosphate (S154 mutant) [Barnett 2008]; 0.0082 mM for 5-Fluoroorotidine 5'-phosphate (wild type enzyme) [Van Vleet 2008]; 0.41 mM for 5-Fluoroorotidine 5'-phosphate (K59A mutant) [Van Vleet 2008]; 0.73 mM for orotidine 5'-phosphate (K59A mutant) [Van Vleet 2008]

References:
[Fyfe 1973] Fyfe, J.A.; Miller, R.L.; Krenitsky, T.A. Kinetic properties and inhibition of orotidine 5'-phosphate decarboxylase. Effects of some allopurinol metabolites on the enzyme (1973), J. Biol. Chem., 248, 3801-3809.
[Yoshimoto 1978] Yoshimoto, A.; Umezu, K.; Kobayashi, K.; Tomita, K. Orotidylate decarboxylase (yeast) (1978), Methods Enzymol., 51, 74-79.
[Brody 1979] Brody, R.S.; Westheimer, F.H. The purification of orotidine-5'-phosphate decarboxylase from yeast by affinity chromatography (1979), J. Biol. Chem., 254, 4238-4244.
[Reiter 1984] Reiter, S.; Gröbner, W. Orotidine-5'-phosphate decarboxylase (1984), Methods Enzym. Anal. , 3rd Ed. (Bergmeyer, H. U. , ed. ), 4, 338-346.
[Levine 1980] Levine, H.L.; Brody, R.S.; Westheimer, F.H. Inhibition of orotidine-5'-phosphate decarboxylase by 1-(5'-phospho-beta-D-ribofuranosyl)barbituric acid, 6-azauridine 5'-phosphate and uridine 5'-phosphate (1980), Biochemistry, 19, 4993-3999.
[Smiley 1991] Smiley, J.A.; Paneth, P.; O'Leary, M.H.; Bell, J.B.; Jones, M.E. Investigation of the enzymatic mechanism of yeast orotidine-5'-monophosphate decarboxylase using 13C kinetic isotope effects (1991), Biochemistry, 25, 6216-6223.
[Acheson 1990] Acheson, S.A.; Bell, J.B.; Jones, M.E.; Wolfenden, R. Orotidine-5'-monophosphate decarboxylase catalysis: kinetic isotope effects and the state of hybridization of a bound transition-state analogue (1990), Biochemistry, 29, 3198-3202.
[Miller 1998] Miller, B.G.; Traut, T.W.; Wolfenden, R. A role for zinc in OMP decarboxylase, an unusually proficient enzyme (1998), J. Am. Chem. Soc., 120, 2666-2667.
[Shostak 1992] Shostak, K.; Jones, E. Orotidylate decarboxylase: insights into the catalytic mechanism from substrate specificity studies (1992), Biochemistry, 31, 12155-12161.
[Jones 1992] Jones, M.E. Orotidylate decarboxylase of yeast and man (1992), Curr. Top. Cell. Regul., 33, 331-342.
[Bell 1991] Bell, J.B.; Jones, M.E. Purification and characterization of yeast orotidine 5'-monophosphate decarboxylase overexpressed from plasmid PGU2 (1991), J. Biol. Chem., 266, 12662-12667.
[BRENDA reference 4190] BRENDA reference 4190 
[Miller 2002] Miller, B.G.; Wolfenden, R. Catalytic proficiency: the unusual case of OMP decarboxylase (2002), Annu. Rev. Biochem., 71, 847-885.
[Smiley 2003] Smiley, J.A.; DelFraino, B.J.; Simpson, B.A. Hydrogen isotope tracing in the reaction of orotidine-5'-monophosphate decarboxylase (2003), Arch. Biochem. Biophys., 412, 267-271.
[Cui 1999] Cui, W.; DeWitt, J.G.; Miller, S.M.; Wu, W. No metal cofactor in orotidine 5'-monophosphate decarboxylase (1999), Biochem. Biophys. Res. Commun., 259, 133-135.
[Porter 2000] Porter, D.J.T.; Short, S.A. Yeast orotidine-5'-phosphate decarboxylase: steady-state and pre-steady-state analysis of the kinetic mechanism of substrate decarboxylation (2000), Biochemistry, 39, 11788-11800.
[Rishavy 2000] Rishavy, M.A.; Cleland, W.W. Determination of the mechanism of orotidine 5'-monophosphate decarboxylase by isotope effects (2000), Biochemistry, 39, 4569-4574.
[Miller 2001a] Miller, B.G.; Butterfoss, G.L.; Short, S.A.; Wolfenden, R. Role of enzyme-ribofuranosyl contacts in the ground state and transition state for orotidine 5'-phosphate decarboxylase: a role for substrate destabilization? (2001), Biochemistry, 40, 6227-6232.
[Smiley 1999] Smiley, J.A.; Saleh, L. Active site probes for yeast OMP decarboxylase: inhibition constants of UMP and thio-substituted UMP analogues and greatly reduced activity toward CMP-6-carboxylate (1999), Bioorg. Chem., 27, 297-306.
[Miller 1999] Miller, B.G.; Smiley, J.A.; Short, S.A.; Wolfenden, R. Activity of yeast orotidine-5'-phosphate decarboxylase in the absence of metals (1999), J. Biol. Chem., 274, 23841-23843.
[Miller 2001b] Miller, B.G.; Snider, M.J.; Wolfenden, R.; Short, S.A. Dissecting a charged network at the active site of orotidine-5'-phosphate decarboxylase (2001), J. Biol. Chem., 276, 15174-15176.
[Sievers 2005] Sievers, A.; Wolfenden, R. The effective molarity of the substrate phosphoryl group in the transition state for yeast OMP decarboxylase (2005), Bioorg. Chem., 33, 45-52.
[Callahan 2006] Callahan, B.P.; Bell, A.F.; Tonge, P.J.; Wolfenden, R. A Raman-active competitive inhibitor of OMP decarboxylase (2006), Bioorg. Chem., 34, 59-65.
[Amyes 2005] Amyes, T.L.; Richard, J.P.; Tait, J.J. Activation of orotidine 5'-monophosphate decarboxylase by phosphite dianion: the whole substrate is the sum of two parts (2005), J. Am. Chem. Soc., 127, 15708-15709.
[Lewis 2007] Lewis, C.A.; Wolfenden, R. Indiscriminate binding by orotidine 5-phosphate decarboxylase of uridine 5-phosphate derivatives with bulky anionic c6 substituents (2007), Biochemistry, 46, 13331-13343.
[Callahan 2007] Callahan, B.P.; Miller, B.G. OMP decarboxylase - An enigma persists (2007), Bioorg. Chem., 35, 465-469.
[Wong 2006] Wong, F.M.; Capule, C.C.; Wu, W. Stability of the 6-carbanion of uracil analogues: mechanistic implications for model reactions of orotidine-5-monophosphate decarboxylase (2006), Org. Lett., 8, 6019-6022.
[Barnett 2008] Barnett, S.A.; Amyes, T.L.; Wood, B.M.; Gerlt, J.A.; Richard, J.P. Dissecting the total transition state stabilization provided by amino acid side chains at orotidine 5-monophosphate decarboxylase: a two-part substrate approach (2008), Biochemistry, 47, 7785-7787.
[Van Vleet 2008] Van Vleet, J.L.; Reinhardt, L.A.; Miller, B.G.; Sievers, A.; Wallace Cleland, W. Carbon isotope effect study on orotidine 5-monophosphate decarboxylase: Support for an anionic intermediate (2008), Biochemistry, 47, 798-803.
[Amyes 2008] Amyes, T.L.; Wood, B.M.; Chan, K.; Gerlt, J.A.; Richard, J.P. Formation and stability of a vinyl carbanion at the active site of orotidine 5-monophosphate decarboxylase: pKa of the C-6 proton of enzyme-bound UMP (2008), J. Am. Chem. Soc., 130, 1574-1575.
[Meza-Avina 2008] Meza-Avina, M.E.; Wei, L.; Buhendwa, M.G.; Poduch, E.; Bello, A.M.; Pai, E.F.; Kotra, L.P. Inhibition of orotidine 5-monophosphate decarboxylase and its therapeutic potential (2008), Mini Rev. Med. Chem., 8, 239-247.
[Meza-Avina 2010] Meza-Avina, M.E.; Wei, L.; Liu, Y.; Poduch, E.; Bello, A.M.; Mishra, R.K.; Pai, E.F.; Kotra, L.P. Structural determinants for the inhibitory ligands of orotidine-5'-monophosphate decarboxylase (2010), Bioorg. Med. Chem., 18, 4032-4041.
[Amyes 2012] Amyes, T.L.; Ming, S.A.; Goldman, L.M.; Wood, B.M.; Desai, B.J.; Gerlt, J.A.; Richard, J.P. Orotidine 5-monophosphate decarboxylase: transition state stabilization from remote protein-phosphodianion interactions (2012), Biochemistry, 51, 4630-4632.
[Goryanova 2013a] Goryanova, B.; Spong, K.; Amyes, T.L.; Richard, J.P. Catalysis by orotidine 5-monophosphate decarboxylase: effect of 5-fluoro and 4-substituents on the decarboxylation of two-part substrates (2013), Biochemistry, 52, 537-546.
[Goryanova 2013b] Goryanova, B.; Goldman, L.M.; Amyes, T.L.; Gerlt, J.A.; Richard, J.P. Role of a guanidinium cation-phosphodianion pair in stabilizing the vinyl carbanion intermediate of orotidine 5-phosphate decarboxylase-catalyzed reactions (2013), Biochemistry, 52, 7500-7511.
[Tsang 2012] Tsang, W.Y.; Wood, B.M.; Wong, F.M.; Wu, W.; Gerlt, J.A.; Amyes, T.L.; Richard, J.P. Proton transfer from C-6 of uridine 5-monophosphate catalyzed by orotidine 5-monophosphate decarboxylase: formation and stability of a vinyl carbanion intermediate and the effect of a 5-fluoro substituent (2012), J. Am. Chem. Soc., 134, 14580-14594.
[Jamshidi 2015] Jamshidi, S.; Jalili, S.; Rafii-Tabar, H. Study of orotidine 5-monophosphate decarboxylase in complex with the top three OMP, BMP, and PMP ligands by molecular dynamics simulation (2015), J. Biomol. Struct. Dyn., 33, 404-417.
[Richard 2018] Richard, J.P.; Amyes, T.L.; Reyes, A.C. Orotidine 5'-monophosphate decarboxylase probing the limits of the possible for enzyme catalysis (2018), Acc. Chem. Res., 51, 960-969 .
[Goryanova 2015] Goryanova, B.; Goldman, L.M.; Ming, S.; Amyes, T.L.; Gerlt, J.A.; Richard, J.P. Rate and equilibrium constants for an enzyme conformational change during catalysis by orotidine 5'-monophosphate decarboxylase (2015), Biochemistry, 54, 4555-4564 .
[Goldman 2014] Goldman, L.M.; Amyes, T.L.; Goryanova, B.; Gerlt, J.A.; Richard, J.P. Enzyme architecture deconstruction of the enzyme-activating phosphodianion interactions of orotidine 5'-monophosphate decarboxylase (2014), J. Am. Chem. Soc., 136, 10156-10165 .
[Reyes 2017] Reyes, A.C.; Amyes, T.L.; Richard, J.P. Enzyme architecture Erection of active orotidine 5'-monophosphate decarboxylase by substrate-induced conformational changes (2017), J. Am. Chem. Soc., 139, 16048-16051 .